# Trithorax acetylation complex 1
Organism: Drosophila melanogaster
Complex Portal accession: CPX-2245
Also called: TAC1 complex

Histone H3 Lys-4 methyltransferase and histone acetyltransferase complex which activates transcription downstream of transcriptional initiation, potentially by promoting the elongation of noncoding RNAs that are responsible for transcriptional regulation of target genes. Maintains expression of homeotic genes throughout embryogenesis

Gene Ontology: H3 histone acetyltransferase complex (GO:0070775); histone methyltransferase complex (GO:0035097); histone acetyltransferase activity (H3-K4 specific) (GO:0044016); histone methyltransferase activity (H3-K4 specific) (GO:0042800); transcription regulator complex (GO:0005667); regulation of transcription, DNA-templated (GO:0006355); nucleus (GO:0005634)

Components:
trx (Histone-lysine N-methyltransferase trithorax, UniProt P20659)
Sbf (UniProt Q9VGH9)
nej (UniProt Q9W321)

EC: 2.1.1.355, 2.3.1.48
Rhea reactions: RHEA:45948, RHEA:60276
Evidence: biological system reconstruction evidence based on inference from background scientific knowledge used in manual assertion (ECO:0005547)
References: PMID 22108599, PMID 14979030, PMID 17174895